Drug: Imciromab pentetate (USAN)
KEGG drug D04510
Also called: Myoscint (TN)

## Properties
Type: Monoclonal antibody

## Efficacy
Diagnostic aid (cardiac imaging), Myosin antibody

## Targets
MYH6_7

## Pathways of the targets
cGMP-PKG signaling pathway (hsa04022)
Cardiac muscle contraction (hsa04260)
Adrenergic signaling in cardiomyocytes (hsa04261)

## Classification
Target-based classification of drugs > Not elsewhere classified > Cellular process > Cytoskeleton > MYH6_7

## Cross-references
CAS: 138660-99-8
PubChem: 47206358
